RHEA:58996: indole-3-carbaldehyde + O2 + H2O = indole-3-carboxylate + H2O2 + H(+)

Left side:
- indole-3-carbaldehyde: CHEBI:28238; formula C9H7NO, charge 0; SMILES O=Cc1c[nH]c2ccccc12
- O2 [dioxygen]: CHEBI:15379; formula O2, charge 0; SMILES O=O
- H2O [water]: CHEBI:15377; formula H2O, charge 0; SMILES O
Right side:
- indole-3-carboxylate: CHEBI:62448; formula C9H6NO2, charge -1; SMILES O=C([O-])c1c[nH]c2ccccc12
- H2O2 [hydrogen peroxide]: CHEBI:16240; formula H2O2, charge 0; SMILES OO
- H(+) [hydron]: CHEBI:15378; formula H, charge 1; SMILES [H+]
Reaction SMILES (left to right): [H]C(=O)C1=CNC2=C1C=CC=C2.O=O.[H]O[H]>>O=C([O-])C1=CN/C2=C\C=C/C=C\12.[H]OO[H].[H+]
Status: approved, chemically balanced.
Gene Ontology function: GO:0018488 aryl-aldehyde oxidase activity
Specific form of: an aromatic aldehyde + O2 + H2O = an aromatic carboxylate + H2O2 + H(+) (RHEA:18569)

Enzymes curated in Swiss-Prot (1 proteins, 1 organisms):
- Arabidopsis thaliana (Mouse-ear cress): AAO4, Aldehyde oxidase 4 (Q7G191; experimental; PMID:28188272)

Literature: PMID:28188272
